Signaling pathways and targets of saponin-regulated tau protein phosphorylation
Therapeutic Candidates for Alzheimer’s Disease: Saponins. Ruifeng Zhang, et al. Int J Mol Sci. 2023 Jul;24(13). PMC10341681, F3

The signaling pathways and targets of saponin-regulated tau protein phosphorylation. (1). PF11 and xanthoperidinol, regulate targets of LCMT-1/PP2A signaling pathways; (2). PF11, regulates targets of IRS-1/P13K/Akt/GSK-3β and calpain I/CDK5 signaling pathways; (3). Ginsenoside Rb1 and Ginsenoside Rd, regulate the activity of PP2A; (4). Theasaponin E1, inhibits tau protein phosphorylation by regulating GSK-3β, CDK5, c-Jun JNK, MAPK, ERK1/MARK, and PP2A; (5). Xanthoceraside, regulates the activity of GSK-3β. The above-mentioned saponins inhibit tau protein phosphorylation by modulating the targets of these signaling pathways

Text mining of the figure suggests these Homo sapiens genes: IRS1, LCMT1, CDK5
